Janus kinase (JAK)-Signal transducer and activator of transcription (STAT) signaling pathway and its inhibition with jakinibs in synovial fibroblasts
Hi-JAKi-ng Synovial Fibroblasts in Inflammatory Arthritis With JAK Inhibitors. Blaž Burja, et al. Front Med (Lausanne). 2020;7:124. PMC7214667, F1

Janus kinase (JAK)-Signal transducer and activator of transcription (STAT) signaling pathway and its inhibition with jakinibs in synovial fibroblasts. The figure shows direct and indirect signaling pathways, involved in the JAK-STAT signaling and their targeting with jakinibs in synovial fibroblasts. Only pathways with mechanistic evidence and jakinibs with experimental evidence in synovial fibroblasts are included in the figure. Upadacitinib has not yet been experimentally explored in synovial fibroblasts and is therefore not shown in the figure. Direct signaling through the JAK-STAT pathway can be induced with type I and type II interferons (IFN) and interleukin-6 (IL-6) family cytokines [oncostatin M (OSM), IL-6] upon ligating their respective receptors. This is followed by auto-phosphorylation of distinct JAKs that phosphorylate specific subsets of STATs. Tumor necrosis factor (TNF) indirectly activates the JAK-STAT pathway by increasing the release of IL-6 and IFN beta (IFNβ) from synovial fibroblasts with subsequent autocrine activation of IL-6 family and IFN Type I receptor complexes, respectively. sIL-6R: soluble IL-6 receptor; TNFR1: TNF receptor 1; IFNα: interferon alpha; NF-κB: nuclear factor-kappa B; AP-1: activator protein 1; TAK1: transforming growth factor beta-activated kinase 1; IKK: inhibitory kappa B kinase; SOCS3: suppressor of cytokine signaling 3; IRF1: interferon response factor 1; CXCL8-11: chemokine (C-X-C motif) ligand 8–11; IP-10: IFN-γ-inducible protein 10; TNFSF13B: tumor necrosis factor ligand superfamily member 13B, also known as BAFF, BAFF: B-cell activating factor; PIAS3: protein inhibitor of activated STAT3; CCL2: chemokine (C-C motif) ligand 2; MCP-1: monocyte chemoattractant protein 1; SAA: serum amyloid A; MMP 1,3: matrix metalloproteinase 1,3; ECM: extracellular matrix; INCBO28050: baricitinib. The figure was created with BioRender.

Text mining of the figure suggests these Homo sapiens genes: OSMR, OSM, TNF, JAK2, TYK2, STAT1, STAT3, STAT2, SOCS3, MMP1, MMP3, CXCL9, CXCL10, CXCL11, PIAS3
Text mining of the figure suggests these Mus musculus genes: Osmr, Osm, Ifna, Tnf, Jak2, Tyk2, Stat1, Stat3, Stat2, Socs3, Saa, Mmp3, Cxcl9, Cxcl10, Cxcl11, Pias3
